Reaction: 3-Maleylpyruvate <-> 3-Fumarylpyruvate (SABIO-RK)
Pathways: Metabolic pathways; Microbial metabolism in diverse environments; Tyrosine metabolism
KEGG Reaction: R03868